A KEGG reference pathway (all organisms)

[Orthologs on the map]
  dipeptidyl-peptidase 4 (DPP4, CD26, K01278) [EC 3.4.14.5]: human DPP4
  epidermal growth factor receptor (EGFR, ERBB1, K04361) [EC 2.7.10.1]: human EGFR
  claudin (CLDN, K06087): human CLDN24, CLDN34, CLDN16, CLDN4, CLDN3, CLDN7, CLDN23, CLDN19, CLDN14, CLDN15, CLDN17, CLDN20, CLDN11, CLDN18, CLDN22, CLDN25, CLDN5, CLDN12, CLDN10, CLDN8, CLDN6, CLDN2, CLDN1, CLDN9
  occludin (OCLN, K06088): human OCLN
  basement membrane-specific heparan sulfate proteoglycan core protein (HSPG2, K06255): human HSPG2
  CD9 antigen (CD9, TSPAN29, K06460): human CD9
  CD63 antigen (CD63, MLA1, K06497): human CD63
  CD81 antigen (CD81, TAPA1, K06508): human CD81
  lysosomal-associated membrane protein 1/2 (LAMP1_2, CD107, K06528): human LAMP1, LAMP2
  epithelial cell adhesion molecule (EPCAM, TACSTD1, K06737): human EPCAM
  ESCRT-I complex subunit TSG101 (TSG101, STP22, K12183): human TSG101; budding yeast STP22
  charged multivesicular body protein 4A/B (CHMP4A_B, SNF7, K12194): human CHMP4B, CHMP4A, CHMP4C; budding yeast SNF7
  vacuolar protein-sorting-associated protein 4 (VPS4, K12196): human VPS4A, VPS4B; budding yeast VPS4
  charged multivesicular body protein 1 (CHMP1, VPS46, K12197): human CHMP1A, CHMP1B; budding yeast DID2
  programmed cell death 6-interacting protein (PDCD6IP, ALIX, K12200): human PDCD6IP; budding yeast RIM20
  low-density lipoprotein receptor (LDLR, K12473): human LDLR
  scavenger receptor class B, member 1 (SCARB1, K13885): human SCARB1
  solute carrier family 10 (sodium/bile acid cotransporter), member 1 (SLC10A1, NTCP, K14341): human SLC10A1
  charged multivesicular body protein 7 (CHMP7, K15053): human CHMP7; budding yeast CHM7
  Hepatitis C virus polyprotein (HCVgp1, K19358)
  vacuolar protein sorting-associated protein IST1 (IST1, K19476): human IST1; budding yeast IST1
  Hepadnaviridae DNA polymerase / reverse transcriptase / ribonuclease H (P, K21037) [EC 2.7.7.7, 2.7.7.49, 3.1.26.4]
  Orthohepadnavirus protein X (X, K21854)
  Hepatitis C virus core protein (Core, K22271)
  Hepatitis C virus envelope glycoprotein E2 (K22272)
  Hepatitis C virus serine protease / helicase NS3 (NS3, K22273) [EC 3.4.21.98, 3.6.1.15, 5.6.2.6]
  Hepatitis C virus non-structural protein 4A (NS4A, K22274)
  Hepatitis C virus non-structural protein 5A (NS5A, K22275)
  Hepatitis C virus RNA-dependent RNA polymerase (NS5B, K22472) [EC 2.7.7.48]
  Hepatitis C virus non-structural protein 2 (NS2, K22497) [EC 3.4.22.-]
  Hepatitis C virus non-structural protein 4B (NS4B, K22498)
  Orthohepadnavirus large envelope protein (S, K23128)
  Orthohepadnavirus capsid protein (C, K23129)
  Hepatitis C virus envelope glycoprotein E1 (K24861)
  Hepatitis A virus protease 3C (K25922) [EC 3.4.22.28]
  Hepatovirus genome polyprotein (HAVgp1, K27798)
  Hepeviridae non-structural polyprotein pORF1 (HEVgp01, K27799)
  Hepeviridae capsid protein (HEVgp10, K27800)
  Deltavirus delta antigen (HDAg, K27801)
  trans-Golgi network integral membrane protein (TGOLN, K27870): human TGOLN2

[Compounds]
  Heparan sulfate (C00925)

The pathway described above: Virion - Hepatitis viruses
KEGG reference pathway map03272
Class: Genetic Information Processing > Information processing in viruses

[Related pathways]
  Hepatitis C (map05160)
  Hepatitis B (map05161)

[Cross-references]
  PDB: 1QGT 3KXS 1A92 7T6X 4QPG 3IYO

[References]
  Wynne SA et al. The crystal structure of the human hepatitis B virus capsid. Mol Cell 3:771-80 (1999) doi:10.1016/s1097-2765(01)80009-5
  Packianathan C et al. Conformational changes in the hepatitis B virus core protein are consistent with a role for allostery in virus assembly. J Virol 84:1607-15 (2010) doi:10.1128/JVI.02033-09
  Zuccola HJ et al. Structural basis of the oligomerization of hepatitis delta antigen. Structure 6:821-30 (1998) PMID:9687364
  Torrents de la Pena A et al. Structure of the hepatitis C virus E1E2 glycoprotein complex. Science 378:263-269 (2022) doi:10.1126/science.abn9884
  Wang X et al. Hepatitis A virus and the origins of picornaviruses. Nature 517:85-88 (2015) doi:10.1038/nature13806
  Guu TS et al. Structure of the hepatitis E virus-like particle suggests mechanisms for virus assembly and receptor binding. Proc Natl Acad Sci U S A 106:12992-7 (2009) doi:10.1073/pnas.0904848106
  Oechslin N et al. On the Host Side of the Hepatitis E Virus Life Cycle. Cells 9:cells9051294 (2020) doi:10.3390/cells9051294
  Shahini E et al. Hepatitis E Virus: What More Do We Need to Know? Medicina (Kaunas) 60:medicina60060998 (2024) doi:10.3390/medicina60060998
  Das A et al. Cell entry and release of quasi-enveloped human hepatitis viruses. Nat Rev Microbiol 21:573-589 (2023) doi:10.1038/s41579-023-00889-z
  PubMed ids linked to this entry: 10394365, 19622744, 19939922, 25327248, 36264808, 37185947, 38929615, 9687364, 32456000
